Automatic matches of the figure's words to Homo sapiens gene names (unchecked): FOXO1, STAT3, GRB2, MTG1, A2M, PTPN11, AGTR1, SOS1, PLCG1, AKT1, PPARG, IL2, CREB1, NOS3

Caption: . Visualization of potential pathway associated with targets of telmisartan and genes related to Alzheimer’s disease.
Paper: A Network-Based Classification Model for Deriving Novel Drug-Disease Associations and Assessing Their Molecular Actions. Min Oh, et al. PLoS One. 2014;9(10):e111668. PMC4214731, F8
Pathway figure: Network-Based Classification Model for Deriving Novel Drug-Disease Associations and Assessing Their Molecular Actions
